Reaction: hydrogencarbonate (MNXM1094693) + pyruvate (MNXM23) + ATP (MNXM3) = ADP (MNXM40333) + oxaloacetate (MNXM46)
Not balanced or not checked.
Compounds:
- hydrogencarbonate (MNXM1094693; chebi:17544), CHO3, charge -1, SMILES [H]OC(=O)[O-]
- pyruvate (MNXM23; chebi:15361), C3H3O3, charge -1, SMILES CC(=O)C(=O)[O-]
- ATP (MNXM3; chebi:30616), C10H12N5O13P3, charge -4, SMILES NC1=NC=NC2=C1N=CN2[C@@H]1O[C@H](COP(=O)([O-])OP(=O)([O-])OP(=O)([O-])[O-])[C@@H](O)[C@H]1O
- ADP (MNXM40333; chebi:456216), C10H12N5O10P2, charge -3, SMILES NC1=NC=NC2=C1N=CN2[C@@H]1O[C@H](COP(=O)([O-])OP(=O)([O-])[O-])[C@@H](O)[C@H]1O
- oxaloacetate (MNXM46; chebi:16452), C4H2O5, charge -2, SMILES O=C([O-])CC(=O)C(=O)[O-]

The same reaction in each source database:
- ModelSEED: ATP + Pyruvate + H2CO3 = ADP + Oxaloacetate

Names: Pyruvate Carboxylase; JM_Cre_34; pyruvate carboxylase
EC numbers: 6.4.1.1 (pyruvate carboxylase)
Source identifiers: ModelSEED rxn33850
MetaNetX MNXR180387
